A glycan

Properties
* Mass: 1057
* Composition: (Gal)2 (Glc)1 (GlcNAc)2 (LFuc)1

The glycan described above: (Gal)2 (Glc)1 (GlcNAc)2 (LFuc)1
KEGG glycan G06678

Cross-references
* CCSD
* GlyTouCan: G55063UO
* JCGGDB: JCGG-STR012637
